One subsystem of Jerby2010_Liver_Metabolism (BioModels MODEL1009150002), a genome-scale metabolic model of an unnamed organism: 9 reactions and 17 genes.

1. sucrose hydrolyzing enxyme, extracellular, EC 2.4.1.10, 2.4.1.4, 2.4.1.9
   H2O + Sucrose -> D-Fructose + D-Glucose  (extracellular)
   Genes: (6476.1) or (8972.1)

2. ketohexokinase (D-tagatose)
   ATP + D-Tagatose -> ADP + H+ + D-Tagatose 1-phosphate  (cytoplasm)
   Genes: (3795.1) or (3795.2)

3. D-Tagatose 1-phosphate D-glyceraldehyde-3-phosphate-lyase
   D-Tagatose 1-phosphate <-> Dihydroxyacetone phosphate + D-Glyceraldehyde  (cytoplasm)
   Genes: 229.1

4. b-galactosidase, extracellular, EC 3.2.1.108, 3.2.1.23
   H2O + Lactose -> D-Galactose + D-Glucose  (extracellular)
   Genes: 3938.1

5. galactokinase
   ATP + D-Galactose -> ADP + alpha-D-Galactose 1-phosphate + H+  (cytoplasm)
   Genes: (2584.1) or (2585.2) or (2585.1)

6. UDPglucose--hexose-1-phosphate uridylyltransferase, EC 2.7.7.12
   alpha-D-Galactose 1-phosphate + UDPglucose <-> D-Glucose 1-phosphate + UDPgalactose  (cytoplasm)
   Genes: (2592.1) or (2592.3) or (2592.2)

7. UTP-glucose-1-phosphate uridylyltransferase
   D-Glucose 1-phosphate + H+ + UTP <-> Diphosphate + UDPglucose  (cytoplasm)
   Genes: (7360.1) or (7359.1) or (7360.2)

8. UDPglucose 4-epimerase, EC 5.1.3.2
   UDPglucose <-> UDPgalactose  (cytoplasm)
   Genes: (2582.1) or (2582.2)

9. galactose-1-phosphate uridylyltransferase, EC 2.7.7.10, 2.7.7.64
   alpha-D-Galactose 1-phosphate + H+ + UTP <-> Diphosphate + UDPgalactose  (cytoplasm)
   Genes: (2592.1) or (2592.3) or (2592.2)

Genes: 229.1, 6476.1, 8972.1, 3795.1, 3795.2, 2582.1, 2582.2, 2592.1, 2592.3, 2592.2, 3938.1, 2584.1, 2585.2, 2585.1, 7360.1, 7359.1, 7360.2

Subsystem: Galactose metabolism